Pathway figure: The role of tumor-associated macrophages (TAMs) during tumor angiogenesis
Paper: Tumor angiogenesis and anti-angiogenic therapy in malignant gliomas revisited. Karl H. Plate, et al. Acta Neuropathol. 2012 Dec;124(6):763-775. PMC3508273, F4
Automatic matches of the figure's words to Homo sapiens gene names (unchecked): FGF2, TAM, IL10

Caption: The role of tumor-associated macrophages (TAMs) during tumor angiogenesis. TAMs (blue) can promote tumor growth in at least two different ways: 1. TAMs, actively suppress the hosts immune response to tumors by secretion of immunosuppressive mediators, such as IL-6 and IL-10. 2. TAMs are a significant source of angiogenic factors (e.g., FGF2, MMPs, VEGF) that promote tumor neovessel formation and thereby contribute to malignant progression. Macrophages are thought to participate in and support the process of anastomosis, the fusion of two vascular sprouts to establish a direct connection. During this setting, macrophages (blue) can be found intimately associated with endothelial tip cells (red). It is hypothesized that their recruitment to sites of vessel fusion is driven by tip cell secreted Ang-2 (orange) that can attract macrophages in a Tie2-dependent or Tie-2 independent pathway, with the latter being mediated by beta2-integrins
